Relations of Homo sapiens EOMES in Comparative Toxicogenomics Database, through Pathway Commons
Pathway Commons computed the links between genes from records about chemicals. Many just mean that two genes share a chemical or a treatment in the cited papers.

EOMES changes the state of PARP1 [PMID 27539959].
EOMES controls expression of CASP3 [PMID 27539959]; CASP7 [PMID 27539959].
EOMES has its expression controlled by NOG [PMID 27188386]; TGFB1 [PMID 30165855].
EOMES is affected by (-)-demecolcine [PMID 23649840]; 17beta-estradiol [PMID 30165855]; CGP 52608 [PMID 28238834]; FR900359 [PMID 37730182]; N(alpha)-methyl-L-tryptophan [PMID 31054353]; N-methyl-4-phenylpyridinium [PMID 24810058]; S-(1,2-dichlorovinyl)-L-cysteine [PMID 35811015]; Vincristine [PMID 23649840]; acrylamide [PMID 32763439]; aflatoxin B1 [PMID 27153756]; all-trans-retinoic acid [PMID 31600526]; arsenite(3-) [PMID 23974009]; benzo[a]pyrene [PMID 27901495]; butanal [PMID 26079696]; cadmium atom [PMID 36321828]; calcitriol [PMID 16002434]; carbamazepine [PMID 22634333, 25979313]; cisplatin [PMID 27392435]; dexamethasone [PMID 34464682, 34742744]; dorsomorphin [PMID 27188386]; ethyl methanesulfonate [PMID 23649840]; formaldehyde [PMID 23649840]; iron dichloride [PMID 35984750]; lipopolysaccharide [PMID 35811015]; methyl methanesulfonate [PMID 23649840].
EOMES is affected by methylmercury chloride [PMID 23903816, 28001369]; naphthoquinone [PMID 23811387]; nickel atom [PMID 23195993, 25583101]; paracetamol [PMID 26690555]; phenylmercury acetate [PMID 27188386]; phenytoin [PMID 14741686]; propanal [PMID 26079696]; silicon dioxide [PMID 23806026]; sodium arsenite [PMID 28589171]; temozolomide [PMID 31758290]; triclosan [PMID 30510588]; valproic acid [PMID 17963808, 23179753, 24896083, 25979313, 34742744].
EOMES is in a complex with RORA.